source.raw (SBML model, repository sybila/biodivine-boolean-models)


Species
- TIM_space_Complex_complex: symbol path_0_csa540; levels 0-1; fixed; hgnc 17310; hgnc TIMM17B; Ensembl ENSG00000126768; GeneID 10245; UniProt O60830 TIMM17B; refseq NM_005834; GeneID 10440; UniProt Q99595 TIMM17A
- mitochondrion_complex: symbol path_0_csa983; levels 0-1; fixed
- oxidized_space_PARK7_space_dimer_complex: symbol path_0_csa1333; levels 0-1; hgnc 16369; hgnc PARK7; Ensembl ENSG00000116288; refseq NM_007262; GeneID 11315; UniProt Q99497 PARK7
- BCL2L1:BAX_complex: symbol path_0_csa1659; levels 0-1; fixed; refseq NM_138763; hgnc 959; Ensembl ENSG00000087088; hgnc BAX; GeneID 581; UniProt Q07812 BAX; refseq NM_138578; GeneID 598
- HSP90:CDC37:ULK1_complex: symbol path_0_csa734; levels 0-1; fixed; refseq NM_005348; hgnc HSP90AA1; Ensembl ENSG00000080824; UniProt P07900 HSP90AA1; GeneID 3320; hgnc 5253; GeneID 8408; refseq NM_003565
- TOM_space_complex_complex: symbol path_0_csa541; levels 0-1; fixed; refseq NM_014820; UniProt O94826 TOMM70; hgnc 11985; hgnc TOMM70; GeneID 9868; Ensembl ENSG00000154174; hgnc 34528; Ensembl ENSG00000214736
- BCL2L1:BAX:PARK7_complex: symbol path_0_csa1334; levels 0-1; hgnc 16369; hgnc PARK7; Ensembl ENSG00000116288; refseq NM_007262; GeneID 11315; UniProt Q99497 PARK7; refseq NM_138763; hgnc 959
- PINK1:PRKN_complex_mitochondrion: symbol path_0_csa1419; levels 0-1; GeneID 65018; UniProt Q9BXM7 PINK1; hgnc PINK1; Ensembl ENSG00000158828; refseq NM_032409; hgnc 14581; GeneID 5071; UniProt O60260 PRKN
- PINK1:PRKN_complex_mitochondrion: symbol path_0_csa279; levels 0-1; GeneID 5071; UniProt O60260 PRKN; refseq NM_004562; hgnc 8607; Ensembl ENSG00000185345; hgnc PRKN; GeneID 65018; UniProt Q9BXM7 PINK1
- PARK7_mitochondrion: symbol path_0_sa8485; levels 0-1; hgnc 16369; hgnc PARK7; Ensembl ENSG00000116288; refseq NM_007262; GeneID 11315; UniProt Q99497 PARK7
- PRKN_ubiquitinated: symbol path_0_sa9071; levels 0-1; GeneID 5071; UniProt O60260 PRKN; refseq NM_004562; hgnc 8607; Ensembl ENSG00000185345; hgnc PRKN
- UPS_phenotype: symbol path_0_sa9035; levels 0-1; fixed; GO:0000502
- HSPA1L: symbol path_0_sa9072; levels 0-1; fixed; hgnc 5234; GeneID 3305; Ensembl ENSG00000204390; UniProt P34931 HSPA1L; hgnc HSPA1L; refseq NM_005527
- PGAM5: symbol path_0_sa8889; levels 0-1; fixed; Ensembl ENSG00000247077; hgnc 28763; refseq NM_138575; UniProt Q96HS1 PGAM5; GeneID 192111; hgnc PGAM5
- SNCA_neuron: symbol path_0_sa4348; levels 0-1; fixed; hgnc 11138; Ensembl ENSG00000145335; hgnc SNCA; refseq NM_000345; UniProt P37840 SNCA; GeneID 6622
- TOMM40_ubiquitinated: symbol path_0_sa4354; levels 0-1; GeneID 10452; Ensembl ENSG00000130204; refseq NM_001128916; UniProt O96008 TOMM40; hgnc TOMM40; hgnc 18001
- PINK1_mitochondrion: symbol path_0_sa3573; levels 0-1; GeneID 65018; UniProt Q9BXM7 PINK1; hgnc PINK1; Ensembl ENSG00000158828; refseq NM_032409; hgnc 14581
- BAG5: symbol path_0_sa9036; levels 0-1; fixed; hgnc 941; UniProt Q9UL15 BAG5; Ensembl ENSG00000166170; GeneID 9529; hgnc BAG5; refseq NM_001015048
- SNCA_neuron: symbol path_0_sa6466; levels 0-1; fixed; hgnc 11138; Ensembl ENSG00000145335; hgnc SNCA; refseq NM_000345; UniProt P37840 SNCA; GeneID 6622
- FBXO7: symbol path_0_sa11314; levels 0-1; fixed; refseq NM_001033024; hgnc FBXO7; UniProt Q9Y3I1 FBXO7; GeneID 25793; Ensembl ENSG00000100225; hgnc 13586
- TOMM70: symbol path_0_sa4352; levels 0-1; refseq NM_014820; UniProt O94826 TOMM70; hgnc 11985; hgnc TOMM70; GeneID 9868; Ensembl ENSG00000154174
- mitochondrial_space_depolarization_phenotype: symbol path_0_sa6460; levels 0-1; fixed; GO:0051882
- PMPCB: symbol path_0_sa5819; levels 0-1; fixed; refseq NM_004279; Ensembl ENSG00000105819; hgnc 9119; UniProt O75439 PMPCB; hgnc PMPCB; GeneID 9512
- DNM1L: symbol path_0_sa8487; levels 0-1; hgnc 2973; hgnc DNM1L; Ensembl ENSG00000087470; UniProt O00429 DNM1L; refseq NM_012062; GeneID 10059
- PARK7_neuron: symbol path_0_sa8484; levels 0-1; fixed; hgnc 16369; hgnc PARK7; Ensembl ENSG00000116288; refseq NM_007262; GeneID 11315; UniProt Q99497 PARK7
- MAP1LC3A_mitochondrion: symbol path_0_sa7458; levels 0-1; refseq NM_181509; GeneID 84557; hgnc MAP1LC3A; Ensembl ENSG00000101460; hgnc 6838; UniProt Q9H492 MAP1LC3A
- BAG2: symbol path_0_sa9037; levels 0-1; fixed; hgnc BAG2; GeneID 9532; UniProt O95816 BAG2; hgnc 938; refseq NM_004282; Ensembl ENSG00000112208
- mitophagy_phenotype: symbol path_0_sa8110; levels 0-1; GO:0000422
- ATG13_phosphorylated: symbol path_0_sa5375; levels 0-1; fixed; refseq NM_014741; Ensembl ENSG00000175224; UniProt O75143 ATG13; hgnc 29091; hgnc ATG13; GeneID 9776
- PGAM5_space_(S): symbol path_0_sa8891; levels 0-1; Ensembl ENSG00000247077; hgnc 28763; refseq NM_138575; UniProt Q96HS1 PGAM5; GeneID 192111; hgnc PGAM5
- HSPA9: symbol path_0_sa8486; levels 0-1; fixed; hgnc 5244; refseq NM_004134; Ensembl ENSG00000113013; UniProt P38646 HSPA9; hgnc HSPA9; GeneID 3313
- PARL: symbol path_0_sa6459; levels 0-1; fixed; refseq NM_018622; UniProt Q9H300 PARL; GeneID 55486; hgnc PARL; Ensembl ENSG00000175193; hgnc 18253
- PINK1_neuron: symbol path_0_sa3572; levels 0-1; GeneID 65018; UniProt Q9BXM7 PINK1; hgnc PINK1; Ensembl ENSG00000158828; refseq NM_032409; hgnc 14581
- SIAH3: symbol path_0_sa9074; levels 0-1; fixed; hgnc 30553; UniProt Q8IW03 SIAH3; GeneID 283514; Ensembl ENSG00000215475; refseq NM_198849; hgnc SIAH3
- GABARAPL1_neuron: symbol path_0_sa7463; levels 0-1; fixed; UniProt Q9H0R8 GABARAPL1; hgnc 4068; Ensembl ENSG00000139112; refseq NM_001363598; hgnc GABARAPL1; GeneID 23710
- BAG4: symbol path_0_sa9073; levels 0-1; fixed; hgnc BAG4; GeneID 9530; hgnc 940; Ensembl ENSG00000156735; refseq NM_004874; UniProt O95429 BAG4
- SREBF1: symbol path_0_sa9061; levels 0-1; UniProt P36956 SREBF1; refseq NM_004176; GeneID 6720; hgnc 11289; hgnc SREBF1; Ensembl ENSG00000072310
- cholesterol_simple_molecule: symbol path_0_sa9063; levels 0-1; fixed; CHEBI:16113
- VPS13C: symbol path_0_sa11240; levels 0-1; fixed; hgnc VPS13C; Ensembl ENSG00000129003; GeneID 54832; refseq NM_017684; hgnc 23594; UniProt Q709C8 VPS13C
- ATXN3: symbol path_0_sa5900; levels 0-1; fixed; UniProt P54252 ATXN3; hgnc ATXN3; refseq NM_004993; hgnc 7106; Ensembl ENSG00000066427; GeneID 4287
- BNIP3L: symbol path_0_sa7467; levels 0-1; fixed; hgnc 1085; hgnc BNIP3L; GeneID 665; refseq NM_004331; UniProt O60238 BNIP3L; Ensembl ENSG00000104765
- MARK2: symbol path_0_sa5780; levels 0-1; fixed; hgnc 3332; hgnc MARK2; UniProt Q7KZI7 MARK2; Ensembl ENSG00000072518; GeneID 2011; refseq NM_017490
- neuron_space_death_phenotype: symbol path_0_sa6465; levels 0-1; GO:1901216
- ROS_simple_molecule: symbol path_0_sa5552; levels 0-1; fixed; CHEBI:26523
- fatty_space_acid_simple_molecule: symbol path_0_sa9062; levels 0-1; fixed; CHEBI:35366
- PINK1_space_(fragment_space_52kD): symbol path_0_sa7820; levels 0-1; GeneID 65018; UniProt Q9BXM7 PINK1; hgnc PINK1; Ensembl ENSG00000158828; refseq NM_032409; hgnc 14581
- MAP1LC3A_neuron: symbol path_0_sa7462; levels 0-1; fixed; refseq NM_181509; GeneID 84557; hgnc MAP1LC3A; Ensembl ENSG00000101460; hgnc 6838; UniProt Q9H492 MAP1LC3A
- PRKN: symbol path_0_sa4954; levels 0-1; fixed; GeneID 5071; UniProt O60260 PRKN; refseq NM_004562; hgnc 8607; Ensembl ENSG00000185345; hgnc PRKN
- HSP90: symbol path_0_sa9058; levels 0-1; fixed; InterPro IPR001404
- FBXW7: symbol path_0_sa9065; levels 0-1; fixed; refseq NM_001013415; hgnc 16712; hgnc FBXW7; Ensembl ENSG00000109670; GeneID 55294; UniProt Q969H0 FBXW7
- GABARAP: symbol path_0_sa8968; levels 0-1; fixed; hgnc 4067; hgnc GABARAP; refseq NM_007278; UniProt O95166 GABARAP; Ensembl ENSG00000170296; GeneID 11337
- OPTN: symbol path_0_sa10393; levels 0-1; fixed; GeneID 10133; Ensembl ENSG00000123240; refseq NM_021980; hgnc OPTN; UniProt Q96CV9 OPTN; hgnc 17142
- GABARAPL1_mitochondrion: symbol path_0_sa7459; levels 0-1; UniProt Q9H0R8 GABARAPL1; hgnc 4068; Ensembl ENSG00000139112; refseq NM_001363598; hgnc GABARAPL1; GeneID 23710
- ubiquitin_phosphorylated: symbol path_0_sa8450; levels 0-1; InterPro IPR019956; hgnc UBB
- SNCA_mitochondrion: symbol path_0_sa4349; levels 0-1; hgnc 11138; Ensembl ENSG00000145335; hgnc SNCA; refseq NM_000345; UniProt P37840 SNCA; GeneID 6622
- PMPCA: symbol path_0_sa3576; levels 0-1; fixed; UniProt Q10713 PMPCA; hgnc 18667; Ensembl ENSG00000165688; hgnc PMPCA; GeneID 23203; refseq NM_015160
- NEDD8: symbol path_0_sa5774; levels 0-1; fixed; hgnc 7732; GeneID 4738; refseq NM_006156; hgnc NEDD8; UniProt Q15843 NEDD8; Ensembl ENSG00000129559
- TOMM20_ubiquitinated: symbol path_0_sa4353; levels 0-1; Ensembl ENSG00000173726; refseq NM_014765; UniProt Q15388 TOMM20; GeneID 9804; hgnc TOMM20; hgnc 20947
- CCCP_simple_molecule: symbol path_0_sa2287; levels 0-1; fixed; CHEBI:3259

Logical rules
- oxidized_space_PARK7_space_dimer_complex: level 1 if path_0_sa8485 = 1; otherwise 0
   inputs: PARK7_mitochondrion (activates)
   PMID 18711745
- BCL2L1:BAX:PARK7_complex: level 1 if path_0_csa1659 = 1 and path_0_sa8485 = 1; otherwise 0
   inputs: BCL2L1:BAX_complex (activates), PARK7_mitochondrion (activates)
   PMID 22892098
- PINK1:PRKN_complex_mitochondrion (path_0_csa1419): level 1 if (path_0_sa9061 = 1 or path_0_sa9065 = 1 or path_0_sa9063 = 1 or path_0_sa9062 = 1 or path_0_sa9072 = 1 or path_0_sa11314 = 1) and path_0_sa9071 = 1 and path_0_sa3573 = 1 and path_0_sa9073 = 0 and path_0_sa9074 = 0; otherwise 0
   inputs: PRKN_ubiquitinated (activates), PINK1_mitochondrion (activates), SREBF1 (activates), FBXW7 (activates), cholesterol_simple_molecule (activates), fatty_space_acid_simple_molecule (activates), HSPA1L (activates), BAG4 (inhibits), SIAH3 (inhibits), FBXO7 (activates)
   PMID 24912190, PMID 24270810, PMID 27090516
- PINK1:PRKN_complex_mitochondrion (path_0_csa279): level 1 if (path_0_sa2287 = 1 or path_0_sa5552 = 1) and path_0_sa3573 = 1 and path_0_sa9071 = 1 and path_0_sa7820 = 0 or path_0_sa11240 = 0; otherwise 0
   inputs: PINK1_mitochondrion (activates), PRKN_ubiquitinated (activates), CCCP_simple_molecule (activates), ROS_simple_molecule (activates), PINK1_space_(fragment_space_52kD) (inhibits), VPS13C (inhibits)
   PMID 24912190, PMID 20098416, PMID 19029340, PMID 26942284
- PARK7_mitochondrion: level 1 if path_0_sa8484 = 1 and path_0_sa8486 = 1; otherwise 0
   inputs: PARK7_neuron (activates), HSPA9 (activates)
   PMID 16298734, PMID 23326576, PMID 15181200, PMID 19124468, PMID 23064436, PMID 15790532
- PRKN_ubiquitinated: level 1 if (path_0_sa3572 = 1 or path_0_sa8450 = 1) and path_0_sa4954 = 1 or path_0_sa4954 = 1 and path_0_sa5900 = 1; otherwise 0
   inputs: PRKN (activates), PINK1_neuron (activates), ubiquitin_phosphorylated (activates), ATXN3 (activates)
   PMID 24784582, PMID 24751536, PMID 24660806, PMID 21694720, PMID 20940148, PMID 22081612
- TOMM40_ubiquitinated: level 1 if path_0_csa541 = 1 and path_0_csa1419 = 1; otherwise 0
   inputs: TOM_space_complex_complex (activates), PINK1:PRKN_complex_mitochondrion (path_0_csa1419) (activates)
   PMID 21454557, PMID 22448035
- PINK1_mitochondrion: level 1 if path_0_sa3573 = 1 and path_0_csa540 = 1 and path_0_sa6460 = 0 or path_0_sa3573 = 1 and path_0_sa8889 = 1 or path_0_sa5780 = 1 or path_0_csa541 = 1 or path_0_sa9061 = 1 or (path_0_csa541 = 1 or path_0_sa9058 = 1) and path_0_sa3572 = 1; otherwise 0
   inputs: PINK1_mitochondrion (activates), TIM_space_Complex_complex (activates), mitochondrial_space_depolarization_phenotype (inhibits), PGAM5 (activates), MARK2 (activates), TOM_space_complex_complex (activates), SREBF1 (activates), PINK1_neuron (activates), HSP90 (activates)
   PMID 21115803, PMID 21115803, PMID 22238344, PMID 24270810, PMID 24912190, PMID 21115803
- TOMM70: level 1 if path_0_csa541 = 1 and path_0_csa1419 = 1; otherwise 0
   inputs: TOM_space_complex_complex (activates), PINK1:PRKN_complex_mitochondrion (path_0_csa1419) (activates)
   PMID 21454557, PMID 22448035
- DNM1L: level 1 if path_0_csa1333 = 1; otherwise 0
   inputs: oxidized_space_PARK7_space_dimer_complex (activates)
   PMID 22187934
- MAP1LC3A_mitochondrion: level 1 if path_0_sa7462 = 1 and path_0_sa7467 = 1; otherwise 0
   inputs: MAP1LC3A_neuron (activates), BNIP3L (activates)
   PMID 20010802
- mitophagy_phenotype: level 1 if path_0_csa1333 = 1 or path_0_sa7458 = 1 or path_0_sa7459 = 1 or path_0_sa5375 = 1 or path_0_sa8487 = 1 or path_0_sa8968 = 1 or path_0_sa9071 = 1 or path_0_csa279 = 1 or path_0_sa10393 = 1; otherwise 0
   inputs: oxidized_space_PARK7_space_dimer_complex (activates), MAP1LC3A_mitochondrion (activates), GABARAPL1_mitochondrion (activates), ATG13_phosphorylated (activates), DNM1L (activates), GABARAP (activates), PRKN_ubiquitinated (activates), PINK1:PRKN_complex_mitochondrion (path_0_csa279) (activates), OPTN (activates)
   PMID 20940149, PMID 20186336, PMID 21317550, PMID 20010802, PMID 20010802, PMID 21855797
- PGAM5_space_(S): level 1 if (path_0_sa6459 = 1 or path_0_sa6460 = 1) and path_0_sa8889 = 1; otherwise 0
   inputs: PGAM5 (activates), PARL (activates), mitochondrial_space_depolarization_phenotype (activates)
   PMID 22915595
- PINK1_neuron: level 1 if path_0_sa5774 = 1 or path_0_sa3572 = 1 and path_0_sa9036 = 0 and path_0_sa9037 = 0; otherwise 0
   inputs: NEDD8 (activates), PINK1_neuron (activates), BAG5 (inhibits), BAG2 (inhibits)
   PMID 22388932, PMID 24475098, PMID 24383081
- SREBF1: level 1 if path_0_sa9065 = 1; otherwise 0
   inputs: FBXW7 (activates)
   PMID 24912190
- neuron_space_death_phenotype: level 1 if path_0_sa8110 = 1 and path_0_sa6466 = 1; otherwise 0
   inputs: mitophagy_phenotype (activates), SNCA_neuron (path_0_sa6466) (activates)
   PMID 21252228, PMID 20887775
- PINK1_space_(fragment_space_52kD): level 1 if (path_0_sa6459 = 1 or path_0_sa3576 = 1 or path_0_sa5819 = 1) and path_0_sa3573 = 1 or path_0_sa9058 = 1; otherwise 0
   inputs: PINK1_mitochondrion (activates), PARL (activates), PMPCA (activates), PMPCB (activates), HSP90 (activates)
   PMID 21115803, PMID 22354088, PMID 24357652, PMID 18397367
- GABARAPL1_mitochondrion: level 1 if path_0_sa7463 = 1 and path_0_sa7467 = 1; otherwise 0
   inputs: GABARAPL1_neuron (activates), BNIP3L (activates)
   PMID 20010802
- ubiquitin_phosphorylated: level 1 if path_0_sa3572 = 1; otherwise 0
   inputs: PINK1_neuron (activates)
   PMID 24784582
- SNCA_mitochondrion: level 1 if path_0_sa4348 = 1 and path_0_csa541 = 1; otherwise 0
   inputs: SNCA_neuron (path_0_sa4348) (activates), TOM_space_complex_complex (activates)
   PMID 18245082
- TOMM20_ubiquitinated: level 1 if path_0_csa541 = 1 and path_0_csa1419 = 1; otherwise 0
   inputs: TOM_space_complex_complex (activates), PINK1:PRKN_complex_mitochondrion (path_0_csa1419) (activates)
   PMID 21454557, PMID 22448035